Reaction pattern (SMIRKS) and its reactant and product patterns
Gütlein, E Schmid, D Latino, S Kramer, K Fenner. Nucleic Acids Research, gkv1229
After you register, you have more permissions on
this site, e.g., can create your own
packages, submit data for review, and set access
permissions to your data.
The password must contain 8 to 30 characters
The following characters are allowed:
- Upper and lower case characters
- Digits
- Special characters _, -, +

Rule Thiol → SulfinateComments:Based on Bruland et al., 2009. Rule is blocked from acting on ene-thiols and thio acids.: enviPath–The environmental contaminant biotransformation pathway resource. J Wicker, T Lorsbach, M